Caption: Biosynthesis and unsaturation of fatty acids until EPA predicted from the metabolic annotation. Detailed legend: The biosynthesis predicted from the metabolic annotation in P. irregulare CBS 494.86 occurs in the cyclic process by elongation from 2C (Acetyl-acp) to 16C (Hexadecanol-acp), where two carbons from Malonyl-acp are incorporated in the fatty acids per cycle. The process involves fatty acid enzymes from types I (IFAS) and II (II FAS). The enzymatic complex II FAS is composed of two subunits Fas1 (or Fasβ) and Fas2 (or Fasα). The cyclic process involves 4 steps: initiation/elongation (where two carbons of Malonyl-acp are incorporated); reduction (where the first NADPH is reduced to NADP+); dehydration (where there is H2O liberation); and reduction (where the second NADPH is reduced to NADP+). The cyclic process is concluded when Hexadecanol-acp is produced, and converted into Hexadecanol-CoA by the FAS2 enzyme, fatty acid synthase subunit beta (2.3.1.86). The next steps involve unsaturation, by elongation and desaturation processes. The representative figure shows (5Z,8Z,11Z,14Z,17Z)-Icosapentaenoyl-CoA conversion into EPA by long-chain-fatty-acid-CoA ligase and its export by 2.A.126# transporter family. The red dashed line marks the end unsaturated fatty acid (C18:1) produced by Saccharomyces cerevisiae; the green dashed line the Yarrowia lipolytica end fatty acid (γ-linolenic acid - C18:2); the purple dashed line the A. thaliana end fatty acid (α-linoleic acid - C18:3); and the blue dashed lines, metabolites, encoded enzymes, and reactions, which demonstrate the M. alpine pathway into EPA
Paper: Genome-wide sequencing and metabolic annotation of Pythium irregulare CBS 494.86: understanding Eicosapentaenoic acid production. Bruna S. Fernandes, et al. BMC Biotechnol. 2019;19:41. PMC6598237, Fig. 7
Pathway figure: Biosynthesis and unsaturation of fatty acids until EPA predicted from the metabolic annotation
